Enzyme: Deleted entry
EC 2.1.1.24
Class: Transferases > Transferring one-carbon groups > Methyltransferases

Comment
  Deleted entry: protein-gamma-glutamate O-methyltransferase. Now listed as EC 2.1.1.77 protein-L-isoaspartate(D-aspartate) O-methyltransferase, EC 2.1.1.80 protein-glutamate O-methyltransferase and EC 2.1.1.100 protein-S-isoprenylcysteine O-methyltransferase

History
  EC 2.1.1.24 created 1972, modified 1983, modified 1989, deleted 1992
